Organism: Bos taurus
Type: enzyme
EC: 4.6.1.18
General function: Involved in nucleic acid binding
Specific function: Endonuclease that catalyzes the cleavage of RNA on the 3' side of pyrimidine nucleotides. Acts on single-stranded and double-stranded RNA.

## Associated metabolites
Guanidine

Protein: Ribonuclease pancreatic (gene RNASE1, UniProt P61823, BMDBP00213)